Paired box protein Pax-4 (gene PAX4, UniProt P32115, HMDBP13577)

Organism: Mus musculus
Specific function: Plays an important role in the differentiation and development of pancreatic islet beta cells. Transcriptional repressor that competes with PAX6 in binding to a common element in the glucagon, insulin and somatostatin promoters.
Domains: Homeobox (PF00046), PAX (PF00292)

Associated metabolites
Glucagon

Pathways
Maturity onset diabetes of the young (map04950)

Gene Ontology
Biological process: positive regulation of cell differentiation; regulation of transcription from RNA polymerase II promoter; organ morphogenesis; negative regulation of apoptotic process; regulation of cell differentiation; anatomical structure development; regulation of transcription, DNA-dependent; response to cAMP; pancreas development; cell differentiation; retina development in camera-type eye; response to drug; circadian rhythm; negative regulation of transcription, DNA-dependent; negative regulation of transcription from RNA polymerase II promoter
Cellular component: nucleus; transcription factor complex
Molecular function: RNA polymerase II core promoter proximal region sequence-specific DNA binding; double-stranded DNA binding; sequence-specific DNA binding transcription factor activity; DNA binding; DNA-binding transcription repressor activity, RNA polymerase II-specific; sequence-specific double-stranded DNA binding; DNA-binding transcription factor activity, RNA polymerase II-specific

References
PMID 15489334, PMID 1685142, PMID 9439631, PMID 9480859, PMID 10364449, PMID 10567553, PMID 10567552, PMID 9121556